Trans-synaptic comples NRXN3B-CBLN2-GRID1 regulates AMPAR signaling. (Mouse)
Organism: Mus musculus
Type: Gene Ontology causal activity model
Gene products: Cbln2, Grid1, Nrxn3

Activities:
1. signaling receptor regulator activity, enabled by trans-synaptic protein complex (made of Cbln2, Grid1, Nrxn3) [direct assay: PMID 34135511]
   input: NMDA selective glutamate receptor complex [PMID 34135511]
   occurs in: synapse [PMID 34135511]
   part of: trans-synaptic signaling by trans-synaptic complex, modulating synaptic transmission [PMID 34135511]
   indirectly positively regulates (+) step 2 (AMPA glutamate receptor complex AMPA glutamate receptor activity) [direct assay: PMID 34135511]
2. AMPA glutamate receptor activity, enabled by AMPA glutamate receptor complex [direct assay: PMID 34135511]
   occurs in: postsynaptic membrane [PMID 34135511]
   part of: AMPA selective glutamate receptor signaling pathway [PMID 34135511]